Curated chemical-gene interactions, Comparative Toxicogenomics Database
Organism: Macaca mulatta

Interactions in context:
- [Okadaic Acid co-treated with the compound] results in increased phosphorylation of MAPT protein (PMID 7723735)

Compound: immunomycin (MeSH C058028)
